Relations of Homo sapiens PIP5K1C in NCI Pathway Interaction Database, through Pathway Commons
Pathway Commons derived these pairs by rule from the database's reactions. Any PMIDs belong to those reactions, and may not test the pair.

PIP5K1C catalyses a step that follows the step catalysed by PI4K2A [PMID 164238, 1850246, 1851250, 2174884, 7852364, 8042983 and 26 more].
PIP5K1C catalyses a step that precedes the step catalysed by BLK [PMID 1708307, 8125934, 8316840, 8632828, 8903320, 9115251 and 20 more]; BLNK [PMID 1374290, 1376928, 1599430, 1705565, 1708307, 2011584 and 41 more]; BTK [PMID 1374290, 1376928, 1599430, 1705565, 1708307, 2011584 and 46 more]; CBL [PMID 1374684, 1381348, 1708307, 2466336, 2833705, 7543144 and 152 more]; EFNA1 [PMID 1652056, 7982920, 8052307, 8632828, 9029085, 9307042 and 30 more]; EGFR [PMID 1374684, 1381348, 2466336, 2833705, 7543144, 7624799 and 134 more]; EPHA2 [PMID 1652056, 7982920, 8052307, 8632828, 9029085, 9307042 and 30 more]; ESR1 [PMID 1374684, 1381348, 1652056, 2466336, 2833705, 7543144 and 161 more]; FGR [PMID 1708307, 8125934, 8316840, 8632828, 8903320, 9115251 and 20 more]; FYN [PMID 1374684, 1381348, 1708307, 2466336, 2833705, 7543144 and 152 more]; GAB2 [PMID 1374684, 1381348, 1652056, 2466336, 2833705, 7543144 and 161 more]; GNB1 [PMID 1333955, 1374290, 1374684, 1376928, 1381348, 1599430 and 187 more]; GNG2 [PMID 1374290, 1374684, 1376928, 1381348, 1599430, 1652056 and 170 more]; GRAP2 [PMID 1374684, 1381348, 1652056, 1708307, 2466336, 2833705 and 185 more]; GRB2 [PMID 1372019, 1374290, 1374684, 1376928, 1381348, 1599430 and 180 more]; HCK [PMID 1374684, 1381348, 1708307, 2466336, 2833705, 7543144 and 152 more]; IL2 [PMID 1652056, 7982920, 8052307, 8632828, 9029085, 9307042 and 30 more]; IL2RA [PMID 1652056, 7982920, 8052307, 8632828, 9029085, 9307042 and 30 more]; IL2RB [PMID 1652056, 7982920, 8052307, 8632828, 9029085, 9307042 and 30 more]; IL2RG [PMID 1652056, 7982920, 8052307, 8632828, 9029085, 9307042 and 30 more]; ITK [PMID 1708307, 7612269, 8034732, 8125934, 8316840, 8632828 and 37 more]; JAK1 [PMID 1652056, 7982920, 8052307, 8632828, 9029085, 9307042 and 30 more]; JAK3 [PMID 1652056, 7982920, 8052307, 8632828, 9029085, 9307042 and 30 more]; KIRREL1 [PMID 1708307, 8125934, 8316840, 8632828, 8903320, 9115251 and 20 more]; KRAS [PMID 1652056, 7982920, 8052307, 8632828, 9029085, 9307042 and 30 more].
PIP5K1C catalyses a step that precedes the step catalysed by LAT [PMID 1652056, 1708307, 7612269, 7982920, 8034732, 8052307 and 66 more]; LCK [PMID 1374684, 1381348, 1652056, 1708307, 2466336, 2833705 and 180 more]; LCP2 [PMID 1652056, 1708307, 7612269, 7982920, 8034732, 8052307 and 66 more]; LYN [PMID 1374684, 1381348, 1708307, 2466336, 2833705, 7543144 and 157 more]; NHERF1 [PMID 1652056, 7982920, 8052307, 8632828, 9029085, 9307042 and 30 more]; NHERF2 [PMID 1652056, 7982920, 8052307, 8632828, 9029085, 9307042 and 30 more]; NPHS1 [PMID 1708307, 8125934, 8316840, 8632828, 8903320, 9115251 and 20 more]; NPHS2 [PMID 1708307, 8125934, 8316840, 8632828, 8903320, 9115251 and 20 more]; NRAS [PMID 1652056, 7982920, 8052307, 8632828, 9029085, 9307042 and 30 more]; PDGFB [PMID 1374684, 1381348, 1652056, 1708307, 2466336, 2833705 and 180 more]; PDGFRB [PMID 1374684, 1381348, 1652056, 1708307, 2466336, 2833705 and 180 more]; PELP1 [PMID 1652056, 7982920, 8052307, 8632828, 9029085, 9307042 and 30 more]; PIK3C2B [PMID 8632828, 9043658, 9211928, 9660759, 10231032, 10358929 and 8 more]; PIK3CB [PMID 164238, 1374684, 1381348, 1652056, 2174051, 2466336 and 175 more]; PIK3CG [PMID 164238, 1374684, 1381348, 1652056, 2174051, 2466336 and 175 more]; PIK3R6 [PMID 1374684, 1381348, 1652056, 2466336, 2833705, 7543144 and 162 more]; PLCB1 [PMID 1328213, 1333955, 1374290, 1376928, 1599430, 1644792 and 72 more]; PLCB2 [PMID 1328213, 1333955, 1374290, 1376928, 1599430, 1644792 and 72 more]; PLCB3 [PMID 164238, 1328213, 1333955, 1374290, 1376928, 1599430 and 92 more]; PLCG2 [PMID 164238, 1333955, 1374290, 1374684, 1376928, 1381348 and 203 more]; PTPN11 [PMID 1374684, 1381348, 1652056, 2466336, 2833705, 7543144 and 161 more]; SHC1 [PMID 1374684, 1381348, 1652056, 2466336, 2833705, 7543144 and 166 more]; SYK [PMID 1374290, 1374684, 1376928, 1381348, 1599430, 1705565 and 161 more]; VAV1 [PMID 1372019, 1374290, 1374684, 1376928, 1381348, 1599430 and 199 more]; YES1 [PMID 1374684, 1381348, 1708307, 2466336, 2833705, 7543144 and 152 more].
PIP5K1C catalyses a step that precedes the step catalysed by ZAP70 [PMID 1708307, 8125934, 8316840, 8632828, 8903320, 9115251 and 20 more].